Organism: Homo sapiens

Regulation collected from pathway and interaction resources:
- MYC (Myc proto-oncogene protein) activates [this gene product] [SPIKE; PMID 17093053]
- Signalling regulators without a cited paper, each acts on [this gene product]: CDK2 [HPRD, PhosphoSite, iPTMnet, phosphoELM]
- Phosphorylation at Ser67 by CDK2 [HPRD, PhosphoSite]
- Phosphorylation at Ser69 by CDK2 [HPRD, PhosphoSite, phosphoELM]
- Phosphorylation at Ser71 by CDK2 [PhosphoSite]

Intercellular roles and location: intracellular

Target: C9orf40
Identifier: Q8IXQ3
Protein name: Uncharacterized protein C9orf40